Reaction: N(6)-(D-psicosyl)-L-lysine [side 1] = N(6)-(D-psicosyl)-L-lysine [side 2]
Mass and charge balanced. Transport between compartments.
Compounds:
- N(6)-(D-psicosyl)-L-lysine (MNXM6409; chebi:61403), C12H25N2O7, charge 1, SMILES [NH3+][C@@H](CCCC[NH2+]CC(=O)[C@H](O)[C@H](O)[C@H](O)CO)C(=O)[O-]

The same reaction in each source database:
- BiGG: Psicoselysine [model boundary] = Psicoselysine [extracellular]
- BiGG: Psicoselysine [periplasm] = Psicoselysine [extracellular]
- MetaCyc: N6-(D-psicosyl)-L-lysine [outside] => N6-(D-psicosyl)-L-lysine [inside]
- Rhea: N(6)-(D-psicosyl)-L-lysine(in) = N(6)-(D-psicosyl)-L-lysine(out)
- ModelSEED: psicoselysine [inside] = psicoselysine [outside]
- ModelSEED: psicoselysine [outside] = psicoselysine [inside]

Names: Psicoselysine exchange; Psicoselysine transporter via diffusion (extracellular); psicoselysine transporter via diffusion (extracellular); PSCLYStex; TRANS-RXN0-418.cp; psicoselysine transporter via diffusion

Source identifiers: BiGG EX_psclys_e, BiGG PSCLYStex, MetaCyc TRANS-RXN0-418, Rhea 28450, ModelSEED rxn09196, ModelSEED rxn29172
MetaNetX MNXR103228
